EC 3.2.1.41: pullulanase (BRENDA) (part 6 of 6)
Reaction: (Glcalpha(1-4)Glcalpha(1-4)Glcalpha(1-6))n + H2O = alpha-D-glucopyranosyl-(1-4)-alpha-D-glucopyranosyl-(1-4)-alpha-D-glucopyranose + (Glcalpha(1-4)Glcalpha(1-4)Glcalpha(1-6))n-1

Natural substrates and products in Thermoanaerobacter thermohydrosulfuricus E 101-69: amylopectin + H2O -> maltooligosaccharides + maltose (branched polysaccharides) [Melasniemi 1987]; pullulan + H2O -> maltotriose + ? [Melasniemi 1987]
Substrates and products in Thermoanaerobacter thermohydrosulfuricus E 101-69: amylopectin + H2O -> maltooligosaccharides + maltose [Melasniemi 1987]; amylose + H2O -> maltooligosaccharides + maltose [Melasniemi 1987]

Protein in Klebsiella pneumoniae UNF5023: UNF5023 [Kornacker 1989]
Natural substrates and products in Klebsiella pneumoniae UNF5023: amylopectin + H2O -> maltooligosaccharides + maltose (branched polysaccharides) [Kornacker 1989]; pullulan + H2O -> maltotriose + ? [Kornacker 1989]
Substrates and products in Klebsiella pneumoniae UNF5023: amylopectin + H2O -> maltooligosaccharides + maltose [Kornacker 1989]

Protein in Rhodothermus marinus: optimized growth conditions: medium with 1.5 g per l maltose and 8.3 g per l yeast extract [Gomes 2003]
pH range in Rhodothermus marinus: 6.5-7 [Gomes 2003]
Temperature optimum in Rhodothermus marinus: 80 °C [Gomes 2003]
Thermal stability in Rhodothermus marinus: 85 °C (30 min, 50% residual activity) [Gomes 2003]

Protein in Bacillus subtilis 168: studied in [Malle 2006]; gene amyX [Shim 2009]
Substrates and products in Bacillus subtilis 168: pullulan + H2O -> maltotriose + ? [Malle 2006]; with glycogen and branched beta-cyclodextrins as substrates, pullulanase shows high-level specificity for the hydrolysis of the outer side chains of glycogen with three to five glucosyl residues. Debranching of the outer side chain of glycogen by pullulanase AmyX [Shim 2009]

Protein in Raoultella planticola: studied in [Angellier-Coussy 2009]
Substrates and products in Raoultella planticola: hydrolysis of freeze-dried waxy maize starch nanocrystals by pullulanase isoamylase as debranching enzymes and by beta-amylase, cleavage profile, overview [Angellier-Coussy 2009]
Source tissue in Raoultella planticola: commercial preparation [Angellier-Coussy 2009]
pH optimum in Raoultella planticola: 5.5 (assay at) [Angellier-Coussy 2009]

Protein in Lactococcus lactis IBB500: studied in [Wasko 2011]
Substrates and products in Lactococcus lactis IBB500: amylose + H2O -> maltose + maltotriose [Wasko 2011]; pullulan + H2O -> maltotriose + ? (specific for pullulan 1,6-glycosidic linkages) [Wasko 2011]; starch + H2O -> maltose + maltotriose [Wasko 2011]

Protein in Priestia megaterium WW1210: A0A173DUJ5 [Yang 2017]
Substrates and products in Priestia megaterium WW1210: amylopectin + H2O -> maltotriose + maltotetraose + maltopentaose + maltohexaose (28% of the activity compared to pullulan, the enzyme hydrolyzes amylopectin to release mainly maltotriose, maltotetraose, maltopentaose and maltohexaose, and their contents reach to 0.0044, 0.0068, 0.0073, 0.025 and 0.035 mg/ml, respectively, after 2 h incubation) [Yang 2017]; the enzyme does not show activity towards amylose, maltoheptaose, maltohexaose, maltopentaose and maltotetraose [Yang 2017]; pullulan + H2O -> maltotriose + ? (the enzyme hydrolyzes pullulan to yield mainly maltotriose, more than 95%) [Yang 2017]

Protein in Pyrobaculum calidifontis VA1: Pcal_1616 (A3MWL6) [Habib-ur-Rehma 2018]
Substrates and products in Pyrobaculum calidifontis VA1: amylopectin + H2O -> maltohexaose + maltopentaose + maltotetraose + maltotriose + maltose + D-glucose [Habib-ur-Rehma 2018]; pullulan + H2O -> maltotriose + maltose [Habib-ur-Rehma 2018]; starch + H2O -> maltohexaose + maltopentaose + maltotetraose + maltotriose + maltose + D-glucose [Habib-ur-Rehma 2018]

Protein in Streptococcus sp.: group B Streptococcus type I [Gourlay 2009]
Subunits in Streptococcus sp.: recombinant enzyme binds to human cervical epithelial cells [Gourlay 2009]
Crystal structure in Streptococcus sp.: N-terminal truncated form lacking the carbohydrate binding module, but containing the catalytic domain, in its apo form and in complex with maltotetraose, at resolutions of 2.1 and 2.4 A, respectively [Gourlay 2009]

Protein in Thermococcus siculi HJ21: B6SED6 [Jiao 2011]
Substrates and products in Thermococcus siculi HJ21: amylopullulanases (type II pullulanases) are able to degrade both the alpha-1,6 and alpha-1,4 glucosidic bonds of starch [Jiao 2011]; pullulan + H2O -> ? [Jiao 2011]

Protein in Anoxybacillus sp. SK3-4: studied in [Kahar 2016]
Substrates and products in Anoxybacillus sp. SK3-4: the enzyme preferably debranches long branches at alpha-1,6 glycosidic bonds of starch, producing amylose, linear or branched oligosaccharides, but is nonreactive against short branches. In addition, the enzyme acts as limit dextrinase, reaction of EC 3.2.1.142, releasing maltotriose, maltotetraose and maltopentaose from limit dextrin [Kahar 2016]; pullulan + H2O -> maltotriose + ? [Kahar 2016]

Protein in Anoxybacillus ayderensis DSM 28779: studied in [Kahar 2017]
Substrates and products in Anoxybacillus ayderensis DSM 28779: pullulan + H2O -> maltotriose + ? (soluble enzyme is highly reactive towards pullulan but was unable to degrade short branches in starch) [Kahar 2017]; starch + H2O -> maltotriose + oligosaccharides (following immobilization through covalent attachment to three epoxides (ReliZyme EP403/M, ImmobeadIB-150P, and Immobead IB-150A) and an amino-epoxide (ReliZyme HFA403/M), all PulASK derivatives are active on both short and long branches in starch producing reducing sugars (predominantly maltotriose) and oligosaccharides (chain lenght G8 and higher), respectively, a feature that is absent in the free enzyme. Individual or coimmobilization causes changes in the product specificity, presumably due to changes in the enzyme binding pocket caused by the influence of carrier surface properties (hydrophobicor hydrophilic) and the lengths of the spacer arms) [Kahar 2017]

Protein in Streptococcus pyogenes: mutant strains [Hyt๖nen 2006]
Natural substrates and products in Streptococcus pyogenes: PulA knock-out strains display decreased binding to epithelial cells [Hyt๖nen 2006]

Protein in Hordeum vulgare: L. cv. Chariot [McDougall 2004]
Activators (+) in Hordeum vulgare: maltodextrin (activation is caused by an endotransglycosylation reaction catalyzed by EC 3.2.1.41) [McDougall 2004]

Protein in Geobacillus thermoleovorans US105: previously B. thermoleovorans US105 [Zouari Ayadi 2008]
Substrates and products in Geobacillus thermoleovorans US105: pullulan + H2O -> maltotriose + maltose [Zouari Ayadi 2008]

Protein in Bacillus sp. (in: Bacteria) AN-7: from soil in India [Kunamneni 2006]
Substrates and products in Bacillus sp. (in: Bacteria) AN-7: pullulan + H2O -> maltotriose + maltose [Kunamneni 2006]

Protein in Bacillus cereus FDTA 13: isolated from tapioca soil and mutant NTG04-B4 [Nair 2006]
Substrates and products in Bacillus cereus FDTA 13: pullulan + H2O -> maltotriose + maltose [Nair 2006]

Protein in Thermus thermophilus HB8 / ATCC 27634 / DSM 579: HB8 [Tomiyasu 2001]

Protein in Pullulanibacillus naganoensis ATCC 53909: pulB (G9JLV4) [Wang 2017]

References:
[Melasniemi 1987] Melasniemi, H. Characterization of alpha-amylase and pullulanase activities of Clostridium thermohydrosulfuricum. Evidence for a novel thermostable amylase (1987), Biochem. J., 246, 193-197.
[Kornacker 1989] Kornacker, M.G.; Pugsley, A.P. Molecular characterization of pulA and its product, pullulanase, a secreted enzyme of Klebsiella pneumoniae UNF5023 (1989), Mol. Microbiol., 4, 73-85.
[Gomes 2003] Gomes, I.; Gomes, J.; Steiner, W. Highly thermostable amylase and pullulanase of the extreme thermophilic eubacterium Rhodothermus marinus: production and partial characterization (2003), Bioresour. Technol., 90, 207-214.
[Tomiyasu 2001] Tomiyasu, K.; Yato, K.; Yasuda, M.; Tonozuka, T.; Ibuka, A.; Sakai, H. Cloning and nucleotide sequence of the pullulanase gene of Thermus thermophilus HB8 and production of the enzyme in Escherichia coli (2001), Biosci. Biotechnol. Biochem., 65, 2090-2094.
[Malle 2006] Malle,D.; Itoh, T.; Hashimoto, W.; Murata, K.; Utsumi, S.; Mikami, B. Overexpression, purification and preliminary X-ray analysis of pullulanase from Bacillus subtilis strain 168 (2006), Acta Crystallogr. Sect. F, 62, 381-384.
[Hyt๖nen 2006] Hyt๖nen, J.; Haataja, S.; Finne, J. Use of flow cytometry for adhesion analysis of Streptococcus pyogenes mutant strains to epithelial cells: investigation of the possible role of surface pullulanase and cysteine protease, and the transcriptional regulator Rgg (2006), BMC Microbiol., 6, DOI:10.1186/1471-2180-6-18.
[McDougall 2004] McDougall, G.J.; Ross, H.A.; Swanston, J.S.; Davies, H.V. Limit dextrinase from germinating barley has endotransglycosylase activity, which explains uts activation by maltodextrins (2004), Planta, 218, 542-551.
[Zouari Ayadi 2008] Zouari Ayadi, D.; Ben Ali, M.; Jemli, S.; Ben Mabrouk, S.; Mezghani, M.; Ben Messaoud, E.; Bejar, S. Heterologous expression, secretion and characterization of the Geobacillus thermoleovorans US105 type I pullulanase (2008), Appl. Microbiol. Biotechnol., 78, 473-481.
[Kunamneni 2006] Kunamneni, A.; Singh, S. Improved high thermal stability of pullulanase from a newly isolated thermophilic Bacillus sp. AN-7 (2006), Enzyme Microb. Technol., 39, 1399-1404.
[Nair 2006] Nair, S.U.; Singhal, R.S.; Kamat, M.Y. Enhanced production of thermostable pullulanase type 1 using Bacillus cereus FDTA 13 and its mutant (2006), Food Technol. Biotechnol., 44, 275-282.
[Gourlay 2009] Gourlay, L.J.; Santi, I.; Pezzicoli, A.; Grandi, G.; Soriani, M.; Bolognesi, M. Group B Streptococcus pullulanase crystal structures in the context of a novel strategy for vaccine development (2009), J. Bacteriol., 191, 3544-3552.
[Angellier-Coussy 2009] Angellier-Coussy, H.; Putaux, J.L.; Molina-Boisseau, S.; Dufresne, A.; Bertoft, E.; Perez, S. The molecular structure of waxy maize starch nanocrystals (2009), Carbohydr. Res., 344, 1558-1566.
[Shim 2009] Shim, J.H.; Park, J.T.; Hong, J.S.; Kim, K.W.; Kim, M.J.; Auh, J.H.; Kim, Y.W.; Park, C.S.; Boos, W.; Kim, J.W.; Park, K.H. Role of maltogenic amylase and pullulanase in maltodextrin and glycogen metabolism of Bacillus subtilis 168 (2009), J. Bacteriol., 191, 4835-4844.
[Jiao 2011] Jiao, Y.L.; Wang, S.J.; Lv, M.S.; Xu, J.L.; Fang, Y.W.; Liu, S. A GH57 family amylopullulanase from deep-sea Thermococcus siculi: expression of the gene and characterization of the recombinant enzyme (2011), Curr. Microbiol., 62, 222-228.
[Wasko 2011] Wasko, A.; Polak-Berecka, M.; Targonski, Z. Purification and characterization of pullulanase from Lactococcus lactis (2011), Prep. Biochem. Biotechnol., 41, 252-261.
[Kahar 2016] Kahar, U.M.; Ng, C.L.; Chan, K.G.; Goh, K.M. Characterization of a type I pullulanase from Anoxybacillus sp. SK3-4 reveals an unusual substrate hydrolysis (2016), Appl. Microbiol. Biotechnol., 100, 6291-6307.
[Yang 2017] Yang, S.; Yan, Q.; Bao, Q.; Liu, J.; Jiang, Z. Expression and biochemical characterization of a novel type I pullulanase from Bacillus megaterium (2017), Biotechnol. Lett., 39, 397-405 .
[Kahar 2017] Kahar, U.M.; Chan, K.G.; Sani, M.H.; Mohd Noh, N.I.; Goh, K.M. Effects of single and co-immobilization on the product specificity of type I pullulanase from Anoxybacillus sp. SK3-4 (2017), Int. J. Biol. Macromol., 104, 322-332 .
[Habib-ur-Rehma 2018] Habib-ur-Rehma, H.; Siddiqui, M.; Qayyum, A.; Bano, A.; Rashid, N. Gene expression in Escherichia coli and purification of recombinant type II pullulanase from a hyperthermophilic archaeon, Pyrobaculum calidifontis (2018), Pak. J. Zool., 50, 1381-1386 .
[Wang 2017] Wang, Q.Y.; Xie, N.Z.; Du, Q.S.; Qin, Y.; Li, J.X.; Meng, J.Z.; Huang, R.B. Active hydrogen bond network (AHBN) and applications for improvement of thermal stability and pH-sensitivity of pullulanase from Bacillus naganoensis (2017), PLoS ONE, 12, e0169080 .